Organism: Methylococcus capsulatus (strain ATCC 33009 / NCIMB 11132 / Bath)

Sub-pathway: AMP from ADP
Step 1 of 1: Adenylate kinase, gene adk (MCA2066), UniProt Q606F1, EC 2.7.4.3
  AMP + ATP = 2 ADP [RHEA:12973]
  Location: Cytoplasm
  Evidence for the pathway: by sequence model

Sub-pathway: AMP from adenine
Step 1 of 1: Adenine phosphoribosyltransferase, gene apt (MCA0816), UniProt Q60AN2, EC 2.4.2.7
  AMP + diphosphate = 5-phospho-alpha-D-ribose 1-diphosphate + adenine [RHEA:16609]
  Location: Cytoplasm
  Function: Catalyzes a salvage reaction resulting in the formation of AMP, that is energically less costly than de novo synthesis.
  Evidence for the pathway: by sequence model

Pathway: AMP biosynthesis via salvage pathway (purine metabolism) in Methylococcus capsulatus (strain ATCC 33009 / NCIMB 11132 / Bath).
